Pathway: trans-cinnamate biosynthesis
Organism: Populus trichocarpa (Western balsam poplar) (Populus balsamifera subsp. trichocarpa)

Class: Phenylpropanoid metabolism

Sub-pathway: trans-cinnamate from L-phenylalanine
Step 1 of 1: Phenylalanine ammonia-lyase, gene PAL, UniProt P45730, EC 4.3.1.24
  L-phenylalanine = (E)-cinnamate + NH4(+) [RHEA:21384]
  Location: Cytoplasm
  Evidence for the pathway: curator inference
